sigC regulon
Mycobacterium tuberculosis H37Rv, Abasy Atlas

Regulator gene: ECF RNA polymerase sigma factor SigC

Activated targets (5):
- sigA, RNA polymerase sigma factor SigA: strong evidence
- sigM, ECF RNA polymerase sigma factor SigM: strong evidence
- ctpB, cation-transporter P-type ATPase B: weak evidence
- Rv0097, oxidoreductase: weak evidence
- ppe1, PPE family protein PPE1: weak evidence

Targets with no stated sign (9):
- wag31, cell wall synthesis protein Wag31: weak evidence
- Rv2307B, glycine-rich protein: weak evidence
- Rv3888c, membrane protein: weak evidence
- yrbE1A, membrane protein: weak evidence
- whiB1, transcriptional regulator WhiB1: weak evidence
- PE22, PE family protein PE22: weak evidence
- bioF2, 8-amino-7-oxononanoate synthase: weak evidence
- Rv1503c, pseudo: weak evidence
- moaR1, transcriptional regulator MoaR: weak evidence
